An enzyme

## Reaction
  2 alpha-D-glucose 1-phosphate + H2O = maltose + 2 phosphate

## Reactions in KEGG
  2 D-Glucose 1-phosphate <=> Maltose + 2 Orthophosphate (R06061)
  2 D-Glucose 1-phosphate + H2O <=> Maltose + 2 Orthophosphate (R00957)

## Substrates
  alpha-D-glucose 1-phosphate; H2O

## Products
  maltose; phosphate

This enzyme is maltose synthase.
EC 2.4.1.139
Class: Transferases > Glycosyltransferases > Hexosyltransferases
Systematic name: alpha-D-glucose-1-phosphate:alpha-D-glucose-1-phosphate 4-alpha-D-glucosyltransferase (dephosphorylating)

## Comment
  Neither free phosphate nor maltose 1-phosphate is an intermediate in the reaction.

## History
  EC 2.4.1.139 created 1984

## References
  Schilling N. Characterization of maltose biosynthesis from alpha-D-glucose-1-phosphate in Spinacia oleracea. L. Planta 154:87-93 (1982) PMID:24275923
